Olfr171 (MGI:MGI:3030005)
GO-CAM causal activity model. Organism: Mus musculus.

Annotated activities:
- Or2aj6 acts causally upstream of or within G protein-coupled receptor signaling pathway [PMID 14611657]
- Or2aj6 acts causally upstream of or within sensory perception of smell [PMID 14611657]
- Or2aj6 has olfactory receptor activity [PMID 14611657]
Other statements:
- Or2aj6 (located in membrane) [PMID 14611657]